Type: synthetic organic

Targets:
-  (pIC50 7.7; plasmodium falciparum k1; [3H]-hypoxanthine incorporation; PMID 9046333)
-  (pIC50 9.1; plasmodium falciparum hb3; [3H]-hypoxanthine incorporation; PMID 9046333)

Ligand: tebuquine